Pathway figure: MiR-124 and miR-9/9* engage in complex regulatory circuits activating a neuronal gene expression program
Paper: The role of microRNAs in human neural stem cells, neuronal differentiation and subtype specification. Laura Stappert, et al. Cell Tissue Res. 2015;359:47-64. PMC4284387, F2
Possible Homo sapiens genes, matched automatically to the figure's text: REST, PTBP1, PTBP2, HES1
Possible Mus musculus genes, matched automatically to the figure's text: Rest, Ptbp1, Ptbp2, Hes1

Caption: MiR-124 and miR-9/9* engage in complex regulatory circuits activating a neuronal gene expression program. Expression of miR-124 and miR-9/9* is controlled by the neurogenic repressor REST and its co-factors SCP1 and CoREST. In addition, miR-9/9* is repressed by TLX and the Notch effector HES1. During neuronal differentiation, miR-124 and miR-9/9* are up-regulated and reinforce their own expression by targeting their negative regulators. For instance, miR-9 forms auto-regulatory loops with HES1 and the let-7 target TLX. Both miR-124 and miR-9/9* repress the expression of additional components of the Notch pathway (PW). Furthermore, forced expression of miR-124 and miR-9/9* induces a switch of epigenetic regulators. MiR-124 and miR-9* favor the switch from BAF53a to BAF53b to be included in the BAF chromatin remodeling complex leading to the induction of dendritic outgrowth. In addition, miR-124 targets the mRNA splicing regulator PTBP1 allowing the expression of the neuron-enriched homolog PTBP2, which induces a neuron-specific pre-mRNA splicing pattern. Down-regulation of PTBP1 also leads to the abolishment of its inhibitory impact on the interaction of miR-124 with REST co-factor SCP1
